The H+-translocating F420H2 Dehydrogenase (F420H2DH) Family (TC 3.D.9)

Transporter Classification Database family. Class 3: Primary Active Transporters; subclass 3.D: Oxidoreduction-driven transporters. Superfamily: Iron-Sulfur Protein (ISP) Superfamily.

A single F420H2 dehydrogenase (also referred to as F420H2: quinol oxidoreductase) from the methanogenic archaeon, Methanosarcina mazei Gö1, has been shown to be a redox driven proton pump. Reduction of 2-hydroxyphenazine by F420H2DH is accompanied by the translocation of 1 H+ per 2 electrons transferred. The gene cluster encoding the F420H2DH includes 12 genes, fpoABCDHIJKLMNO. Several of the subunits are related to those of the mitochondrial 'complex I' NDH family members (TC#3.D.1). Thus, the gene products, FpoA, H, J, K, L, M and N, are highly hydrophobic and are homologous to subunits that form the membrane integral module of NDH-1. FpoB, C, D and I have their counterparts in the amphipathic membrane-associated module of NDH-1. However, homologues of the hydrophilic NADH-oxidizing input are absent. Instead, FpoF probably catalyzes F420H2 oxidation, providing the input module for transferring electrons to the membrane module, while one or more subunits (the output module) may be adapted to the reduction of methanophenazine.

The F420H2DH of M. mazei has a molecular size of about 120 kDa and contains Fe-S clusters and FAD. A similar 5 subunit enzyme has been isolated from Methanolobus tindarius. The sulfate-reducing Archaeoglobus fulgidus (and several other archaea) also have this enzyme.

Methanomassiliicoccus luminyensis has been isolated from the human gut and requires H2 and methanol or methylamines to produce methane. The organism lacks cytochromes indicating that it cannot couple membrane-bound electron transfer reactions with the extrusion of protons or sodium ions using known methanogenic pathways. Furthermore, M. luminyensis contains a soluble MvhAGD/HdrABC complex as found in obligate hydrogenotrophic methanogens but the energy conserving methyltransferase (MtrA-H) is absent. Kröninger et al. 2015 presented evidence that M. luminyensis uses two types of heterodisulfide reductases (HdrABC and HdrD) in an energy conserving process. RT-qPCR studies revealed that genes coding for both heterodisulfide reductases showed high expression levels. Other genes with high transcript abundance were fpoA as part of the operon encoding the 'headless' F420 H2 dehydrogenase and atpB as part of the operon encoding the A1 Ao ATP synthase. High activities of the soluble heterodisulfide reductase HdrABC and the hydrogenase MvhADG were found in the cytoplasm. Also, heterologously produced HdrD could reduce CoM-S-S-CoB using reduced methylviologen as electron donor. Kröninger et al. 2015 proposed that membrane-bound electron transfer is based on the conversion of two molecules of methanol and the concurrent formation of two molecules of the heterodisulfide CoM-S-S-CoB. First the HdrABC/MvhADG complex catalyzes the H2-dependent reduction of CoM-S-S-CoB and the formation of reduced ferredoxin. In a second cycle reduced ferredoxin is oxidized by the 'headless' F420 H2 dehydrogenase thereby translocating up to 4H+ across the membrane, and electrons are channeled to HdrD for the reduction of the second heterodisulfide.

The overall vectorial reaction catalyzed by F420H2DH is:

Reduced donor (2e-) + nH+ (in) oxidized acceptor (2e-) + nH+ (out)